Target: maternal embryonic leucine zipper kinase
Class: enzyme
Family: MELK subfamily
Genes: human MELK; mouse Melk; rat Melk

Ligands:
- CC-401 (inhibitor, inhibition; pIC50 6.5; human; PMID 28351607)
- MELK-TI (inhibitor, inhibition; pIC50 7.6; human; PMID 25589925)
- OTSSP167 (inhibitor, inhibition; pIC50 9.4; human; PMID 23283305)